taxol biosynthesis (BRENDA pathway; reactions matched in BKMS-react)

- 2alpha-hydroxytaxane 2-O-benzoyltransferase (EC 2.3.1.166): benzoyl-CoA + 10-deacetyl-2-debenzoylbaccatin III = CoA + 10-deacetylbaccatin III
   note: natural substrates
   ids: KEGG R06310; MetaCyc 2.3.1.166-RXN; BRENDA BR40586
- taxadien-5alpha-ol O-acetyltransferase (EC 2.3.1.162): acetyl-CoA + taxa-4(20),11-dien-5alpha-ol = CoA + taxa-4(20),11-dien-5alpha-yl acetate
   note: natural substrates
   ids: KEGG R06307; MetaCyc 2.3.1.162-RXN; BRENDA BR44011
- 10-deacetylbaccatin III 10-O-acetyltransferase (EC 2.3.1.167): acetyl-CoA + 10-deacetylbaccatin III = CoA + baccatin III
   note: natural substrates
   ids: KEGG R06311; MetaCyc 2.3.1.167-RXN; BRENDA BR44014
- taxadiene synthase (EC 4.2.3.17): geranylgeranyl diphosphate = taxa-4,11-diene + diphosphate
   note: natural substrates
   ids: KEGG R06305; MetaCyc 4.2.3.17-RXN; BRENDA BR44341
- taxane 10beta-hydroxylase (EC 1.14.14.105): taxa-4(20),11-dien-5alpha-yl acetate + [reduced NADPH-hemoprotein reductase] + O2 = 10beta-hydroxytaxa-4(20),11-dien-5alpha-yl acetate + [oxidized NADPH-hemoprotein reductase] + H2O
   note: natural substrates, generic, protein
   ids: KEGG R06309; BRENDA BR40410
- taxadiene 5alpha-hydroxylase (EC 1.14.14.176): taxa-4,11-diene + [reduced NADPH-hemoprotein reductase] + O2 = taxa-4(20),11-dien-5alpha-ol + [oxidized NADPH-hemoprotein reductase] + H2O
   note: natural substrates, generic, protein
   ids: KEGG R06306; BRENDA BR40524
- taxane 13alpha-hydroxylase (EC 1.14.14.106): taxa-4(20),11-dien-5alpha-ol + [reduced NADPH-hemoprotein reductase] + O2 = taxa-4(20),11-dien-5alpha,13alpha-diol + [oxidized NADPH-hemoprotein reductase] + H2O
   note: natural substrates, protein
   ids: BRENDA BR40518
- taxoid C-13 O-phenylpropanoyltransferase (EC 2.3.1.B16): baccatin III + 3-amino-3-phenylpropanoyl-CoA = 3'-N-debenzoyl-2'-deoxytaxol + coenzyme A
   note: natural substrates
   ids: BRENDA BR49890
- taxoid 14beta-hydroxylase (EC 1.14.13.146): 10beta-hydroxytaxa-4(20),11-dien-5alpha-yl acetate + O2 + NADPH + H+ = 10beta,14beta-dihydroxytaxa-4(20),11-dien-5alpha-yl acetate + NADP+ + H2O
   note: natural substrates
   ids: BRENDA BR49981
Gene names in square brackets are Swiss-Prot proteins with that EC number.